Pathway figure: Ethanol metabolite acetic acid activates mouse nucleus accumbens shell medium spiny neurons
Paper: The ethanol metabolite acetic acid activates mouse nucleus accumbens shell medium spiny neurons. Andrew D. Chapp, et al. J Neurophysiol. 2021 Feb 1;125(2):620-627. PMC7948140, F3

Caption: Graphical summary. A: major metabolic pathway for ethanol metabolism. B: experimental findings: 1) basal conditions of NAcSh MSN intrinsic excitability and incoming glutamatergic synapses; 2) HOAc enhanced NAcSh MSN excitability and glutamatergic synapses. C: proposed circuit-level effects of acetic acid in the NAcSh. Enhanced MSN excitability including increased presynaptic glutamate and likely dopamine release. ADH, alcohol dehydrogenase; ALDH, aldehyde dehydrogenase; CYP450, cytochrome P450; HOAc, acetic acid; MSN, medium spiny neuron; NAcSh, nucleus accumbens shell; VTA, ventral tegmental area.
